gltC
Bacillus subtilis 168, DBTBS 4.1

Genes
Genes Synonyms Direction Genome position Function COG ID
gltC
+ 2014779..2015681 COG0583K

Operon evidence: upstream and downstream genes transcribed in the opposite direction
Reference: Genbank AF006720

Promoters

Binding factor Regulation Location Absolute position Binding seq.(cis-element) Experimental evidence
GltC Negative +5:+19 2014745..2014759 ATCTCAAAATGAGAT Belitsky BR, et al. (1995): SDM DP
Bohannon DE, et al. (1989): S1
SigA Promoter -46:+17 2014693..2014755 TCATTGTAGGTTTTCAAAACGATATAAACAATATATAATTTAGATCAAAAGAATCTCAAAATG Bohannon DE, et al. (1989): S1

Terminator

Terminator sequence Absolute position Position from stop codon Free energy [kcal/mol] Downstream of
ATGAACCCGAGCTTCTATATAGAAGCTTCGGGTTTTTTTCTGCAAAT
     >>>>>>>>>>>    <<<<<<<<<<<<
2015692..2015718
11..37
-18.1
gltC
